One subsystem of iKS1317 (BioModels BIOMD0000001087), a genome-scale metabolic model of an unnamed organism: 20 reactions and 11 genes.
The model assigns no subsystems; reactions are grouped by the KEGG pathway of their KEGG reaction, so a group may be only a fragment of its pathway.

reaction | equation | compartment | EC | gene rule | PMID
L-arabinose isomerase | L-Arabinose <-> L-Ribulose | cytoplasm | 5.3.1.4 | - | -
L-ribulokinase (L-ribulose) | ATP + L-Ribulose -> ADP + H+ + L-Ribulose 5-phosphate | cytoplasm | 2.7.1.16 | - | -
L-ribulose-phosphate 4-epimerase | L-Ribulose 5-phosphate <-> D-Xylulose 5-phosphate | cytoplasm | 5.1.3.4 | - | -
ribulose 5-phosphate 3-epimerase | D-Ribulose 5-phosphate <-> D-Xylulose 5-phosphate | cytoplasm | 5.1.3.1 | SCO1464 | -
L-arabinitol 2-dehydrogenase | L-Arabitol + NAD+ <-> H+ + NADH + L-Ribulose | cytoplasm | 1.1.1.13 | - | -
D-arabinitol 4-dehydrogenase (NAD) | D-Arabinitol + NAD+ -> H+ + NADH + D-Xylulose | cytoplasm | 1.1.1.11 | - | -
xylose isomerase | D-Xylose <-> D-Xylulose | cytoplasm | 5.3.1.5 | SCO1169 | -
xylulokinase | ATP + D-Xylulose -> ADP + H+ + D-Xylulose 5-phosphate | cytoplasm | 2.7.1.17 | SCO1170 or SCO2462 | -
D-lyxose ketol-isomerase | D-Xylulose <-> D-Lyxose | cytoplasm | 5.3.1.15 | - | -
Lyxose isomerase | L-Lyxose -> L-Xylulose | cytoplasm | 5.3.1.- | SCF43A.02 | -
L-xylulokinase | ATP + L-Xylulose -> ADP + H+ + L-Xylulose 5-phosphate | cytoplasm | 2.7.1.53 | - | -
L-xylulose 5-phosphate 3-epimerase | L-Xylulose 5-phosphate -> L-Ribulose 5-phosphate | cytoplasm | 5.1.3.22 | - | -
L-arabinitol 4-dehydrogenase | L-Arabitol + NAD+ <-> H+ + NADH + L-Xylulose | cytoplasm | 1.1.1.12 | - | -
UTP-glucose-1-phosphate uridylyltransferase (irreversible) | D-Glucose 1-phosphate + H+ + UTP -> Diphosphate + UDPglucose | cytoplasm | 2.7.7.9 | gtaB | -
UDPglucose 6-dehydrogenase | H2O + 2 NAD+ + UDPglucose -> 3 H+ + 2 NADH + UDP-D-glucuronate | cytoplasm | 1.1.1.22 | SCBAC19G2.07 | -
aldehyde reductase | L-Arabinose + H+ + NADH <-> L-Arabitol + NAD+ | cytoplasm | 1.1.1.21 | - | -
aldehyde reductase | H+ + NADH + D-Xylose <-> NAD+ + Xylitol | cytoplasm | 1.1.1.21 | - | -
D-iditol 2-dehydrogenase | NAD+ + Xylitol -> H+ + NADH + L-Xylulose | cytoplasm | 1.1.1.15 | - | -
D-xylulose reductase | NAD+ + Xylitol -> H+ + NADH + D-Xylulose | cytoplasm | 1.1.1.9 | - | -
2,5-dioxopentanoate:NADP+ 5-oxidoreductase | 2,5-Dioxopentanoate + H2O + NADP+ <-> 2-Oxoglutarate + H+ + NADPH | cytoplasm | 1.2.1.3 | SCI30A.27c or SCE9.27c or SCK13.05c or SC5H4.03 | -

Genes: SCF43A.02, SCO1169, SCO1170, SCO2462, gtaB, SCBAC19G2.07, SCO1464, SCI30A.27c, SCE9.27c, SCK13.05c, SC5H4.03

Subsystem: Pentose and glucuronate interconversions